Reaction: NADP+ + 2,3,4,5-Tetrahydrodipicolinate <-> H+ + NADPH + L-2,3-Dihydrodipicolinate (SABIO-RK)

Escherichia coli: 4-hydroxy-tetrahydrodipicolinate reductase (EC 1.17.1.8), dapB (P04036). Source: Expression, purification, and characterization of Escherichia coli dihydrodipicolinate reductase (PMID 7893644).
  NADPH + L-2,3-Dihydrodipicolinate + H+ => 2,3,4,5-Tetrahydrodipicolinate + NADP+; rate law Competitive product inhibition; recombinant; pH 7.8, 25 °C; Ki(NADP+) 0.00019 ± 3.5e-05 M, concentration(L-2,3-Dihydrodipicolinate) 0.0001 M
  L-2,3-Dihydrodipicolinate + H+ + NADPH => 2,3,4,5-Tetrahydrodipicolinate + NADP+; inhibited by Pyridine 2,6-dicarboxylate; rate law Competitive inhibition; recombinant; pH 7.8, 25 °C; concentration(NADPH) 0.0001 M, Ki(Pyridine 2,6-dicarboxylate) 2.6e-05 ± 6e-06 M
  H+ + NADPH + L-2,3-Dihydrodipicolinate => 2,3,4,5-Tetrahydrodipicolinate + NADP+; rate law Noncompetitive product inhibition; recombinant; pH 7.8, 25 °C; concentration(NADPH) 3.5e-05 M, Ki(NADP+) 0.00071 ± 0.0002 M, Ki(NADP+) 0.024 ± 0.0002 M
  L-2,3-Dihydrodipicolinate + H+ + NADPH => 2,3,4,5-Tetrahydrodipicolinate + NADP+; inhibited by Pyridine 2,6-dicarboxylate; rate law Uncompetitive inhibition; recombinant; pH 7.8, 25 °C; Ki(Pyridine 2,6-dicarboxylate) 0.00033 ± 5e-05 M, concentration(L-2,3-Dihydrodipicolinate) 5e-05 M
  L-2,3-Dihydrodipicolinate + H+ + NADPH => 2,3,4,5-Tetrahydrodipicolinate + NADP+; rate law Sequential; recombinant; pH 7.8, 25 °C; Km(L-2,3-Dihydrodipicolinate) 5e-05 ± 1.2e-05 M, Km(NADPH) 8e-06 ± 2.5e-06 M
  NADPH + H+ + L-2,3-Dihydrodipicolinate => 2,3,4,5-Tetrahydrodipicolinate + NADP+; recombinant; pH 7.8, 25 °C; Km(NADPH) 5.6e-06 ± 9e-07 M
Mycobacterium tuberculosis: 4-hydroxy-tetrahydrodipicolinate reductase (EC 1.17.1.8), dapB (P9WP23). Source: The three-dimensional structures of the Mycobacterium tuberculosis dihydrodipicolinate reductase-NADH-2,6-PDC and -NADPH-2,6-PDC complexes. Structural and mutagenic analysis of relaxed nucleotide specificity (PMID 12962488).
  H+ + L-2,3-Dihydrodipicolinate + NADPH => 2,3,4,5-Tetrahydrodipicolinate + NADP+
  H+ + NADPH + L-2,3-Dihydrodipicolinate => 2,3,4,5-Tetrahydrodipicolinate + NADP+
  L-2,3-Dihydrodipicolinate + NADPH + H+ => NADP+ + 2,3,4,5-Tetrahydrodipicolinate; recombinant; pH 7.8, 25 °C; Km(NADPH) 1.18e-05 ± 1.5e-06 M